Pathway figure: MACC1 dependent effects on cellular pathways
Paper: Systematic Identification of MACC1-Driven Metabolic Networks in Colorectal Cancer. Jan Lisec, et al. Cancers (Basel). 2021 Mar;13(5):978. PMC7956336, F6
Candidate Mus musculus genes, from OCR of the figure and alias matching: mc, Cit, Mal

Caption: MACC1 dependent effects on cellular pathways. Overview of cellular pathways where MACC1 dependent effects could be monitored due to detectable differences in 13C tracer incorporation. Evidence for the depicted differences is provided in and the manuscript text. (M: shMACC1, C: shcntl, PPP: Pentose Phosphate Pathway, TCA: Tricarboxylic Acid Cycle, Glc: Glucose, G6P: Glucose-6-phosphate, 3PGA: Glyceric acid-3-phosphate, PEP: Phosphoenolpyruvic acid, Pyr: Pyruvic acid, Lac: Lactic acid, R5P: Ribose-5-phosphate, Rib: Ribose, Ade: Adenosine, alpha-, A: Adenine, Cit: Citric acid, aKG: Glutaric acid, 2-oxo-, 2HG: Glutaric acid, 2-hydroxy-, Suc: Succinic acid, Fum: Fumaric acid, Mal: Malic acid, Ala: Alanine, Pro: Proline, Asp: Aspartic acid, Asn: Asparagine, Gln: Glutamine, Glu: Glutamic acid, Gly: Glycine, Ser: Serine.).
